Organism: Homo sapiens
Source: CORUM
Cell line: HEK293T cells
Purification: anti tag coimmunoprecipitation
Reference: PMID 26456830

Subunits (2):
- PARP1 (poly(ADP-ribose) polymerase 1): Poly [ADP-ribose] polymerase 1
- TIMELESS (timeless circadian regulator): Protein timeless homolog

Complex: PARP1-TIMELESS complex
TIMELESS and PARP1 operate in a complex to mediate DNA repair (PMID: 26456830). Timeless forms a tight complex with PARP1 that is independent of poly(ADP-ribosyl)ation. This complex is required for Timeless recruitment to double-strand-brake sites to promote homologous recombination repair (PMID: 26344098).
Functions: DNA binding; nucleus; regulation of DNA repair; DNA damage response; regulation of double-strand break repair via homologous recombination
Drugs: Nuclear cGAS inhibits PARP1-mediated DNA repair by disrupting the formation of the PARP1-Timeless complex at double-strand-brake sites. Olaparib abrogates the interaction of PARP1 with cGAS (PMID: 30356214). Inhibiting PARP1 enzymatic activity by olaparib almost completely blocked the nuclear translocation of cGAS induced by DNA damage 30356214
